MSN
Type: protein
Organism: Homo sapiens
Identifier: P26038
Protein name: Moesin

Targets:
MSN up-regulates Platelet_aggregation (phenotype) (indirect). PMID 35267019
MSN is a component of MSN/PDZD8 (complex). PMID 21549406